FOXP1 (forkhead box P1)
Signalling relations curated in SPIKE. Organism: Homo sapiens.

Upstream: MIR122 inhibits (-) FOXP1. Luciferase activity assay [Tsai 2009, PMID 19296470]
Downstream: FOXP1 regulates (effect not stated) SFTPC by transcription regulation [Shu 2001, PMID 11358962]
Downstream: FOXP1 regulates (effect not stated) IL2 by transcription regulation [Wang 2003, PMID 12692134]
Downstream: FOXP1 regulates (effect not stated) CSF1R by transcription regulation [Shi 2004, PMID 15286807]
Downstream: FOXP1 regulates (effect not stated) CDKN1A by transcription regulation [Jepsen 2008, PMID 18347093]
Downstream: FOXP1 regulates (effect not stated) KLK3 by transcription regulation [Takayama 2008, PMID 18640093]
Interacts with: GATAD2B [PMID 20185820]; AR [PMID 18640093]; MTA1 [PMID 20185820]; FOXP4 [PMID 14701752]; FOXP1 [PMID 14701752]; FOXP1 [PMID 14701752]; FOXP3 [PMID 17586580]; PAX5 [PMID 18697940]; FOXP2 [PMID 14701752]; NFATC2 [PMID 16873067]; CTBP1 [PMID 14701752]